Pathway figure: GPI anchoring leads to sphingolipid-dependent retention of endocytosed proteins in the recycling endosomal compartment
Paper: GPI anchoring leads to sphingolipid-dependent retention of endocytosed proteins in the recycling endosomal compartment. Samit Chatterjee, et al. EMBO J. 2001 Apr 2;20(7):1583-1592. PMC145477

Caption: Fig. 3. Schematic of the sphingolipid biosynthesis pathway. The sites of action of the various sphingolipid inhibitors used in this study and the location of the sphingolipid synthesis block in the mutant cell line, LY-B, are indicated by italic text.
